RHEA:49876: (5Z,8Z,11Z,14Z)-eicosatetraenoate + reduced [NADPH--hemoprotein reductase] + O2 = (11S,12R)-epoxy-(5Z,8Z,14Z)-eicosatrienoate + oxidized [NADPH--hemoprotein reductase] + H2O + H(+)

Participants:
- (5Z,8Z,11Z,14Z)-eicosatetraenoate [arachidonate]: CHEBI:32395; formula C20H31O2, charge -1; SMILES CCCCC/C=C\C/C=C\C/C=C\C/C=C\CCCC(=O)[O-]
- reduced [NADPH--hemoprotein reductase]: GENERIC:11964; reactive part FMNH2 (CHEBI:57618)
- O2 [dioxygen]: CHEBI:15379; formula O2, charge 0; SMILES O=O
- (11S,12R)-epoxy-(5Z,8Z,14Z)-eicosatrienoate [(11S,12R)-EET(1−)]: CHEBI:131969; formula C20H31O3, charge -1; SMILES CCCCC/C=C\C[C@H]1O[C@H]1C/C=C\C/C=C\CCCC(=O)[O-]
- oxidized [NADPH--hemoprotein reductase]: GENERIC:11965; reactive part FMN (CHEBI:58210)
- H2O [water]: CHEBI:15377; formula H2O, charge 0; SMILES O
- H(+) [hydron]: CHEBI:15378; formula H, charge 1; SMILES [H+]
Reaction SMILES (left to right): CCCCC/C=C\C/C=C\C/C=C\C/C=C\CCCC(=O)[O-].CC1=C(C)C=C2C(=C1)NC1=C(NC(=O)NC1=O)N2C[C@H](O)[C@H](O)[C@H](O)COP(=O)([O-])[O-].O=O>>CCCCC/C=C\C[C@H]1O[C@H]1C/C=C\C/C=C\CCCC(=O)[O-].CC1=C(C)C=C2C(=C1)/N=C1/C(=O)[N-]C(=O)N=C1N2C[C@H](O)[C@H](O)[C@H](O)COP(=O)([O-])[O-].[H]O[H].[H+]
Status: approved, chemically balanced.
Gene Ontology function: GO:0008405 arachidonate 11,12-epoxygenase activity
Specific form of: (5Z,8Z,11Z,14Z)-eicosatetraenoate + reduced [NADPH--hemoprotein reductase] + O2 = 11,12-epoxy-(5Z,8Z,14Z)-eicosatrienoate + oxidized [NADPH--hemoprotein reductase] + H2O + H(+) (RHEA:51480)

Enzymes curated in Swiss-Prot (10 proteins, 3 organisms):
- Homo sapiens (Human): CYP2C8, Cytochrome P450 2C8 (P10632; physiological direction left-to-right; experimental; PMID:7574697, PMID:15766564); CYP2C9, Cytochrome P450 2C9 (P11712; physiological direction left-to-right; experimental; PMID:7574697); CYP2C19, Cytochrome P450 2C19 (P33261; physiological direction left-to-right; experimental; PMID:20972997); CYP2J2, Cytochrome P450 2J2 (P51589; physiological direction left-to-right; experimental; PMID:8631948); CYP1B1, Cytochrome P450 1B1 (Q16678; physiological direction left-to-right; experimental; PMID:20972997)
- Rattus norvegicus (Rat): Cyp1a1, Cytochrome P450 1A1 (P00185; physiological direction left-to-right; experimental; PMID:20972997); Cyp2c11, Cytochrome P450 2C11 (P08683; physiological direction left-to-right; experimental; PMID:10491410); Cyp2c23, Cytochrome P450 2C23 (P24470; physiological direction left-to-right; experimental; PMID:10491410); Cyp1b1, Cytochrome P450 1B1 (Q64678; physiological direction left-to-right; experimental; PMID:20972997)
- Mus musculus (Mouse): Cyp1b1, Cytochrome P450 1B1 (Q64429; physiological direction left-to-right; by similarity)

Literature: PMID:20972997, PMID:8631948, PMID:10491410, PMID:7574697
